Left side:
- [protein]-C-terminal carboxyl phosphoethanolamide-lysoGPI(deacylinositol-H7): GENERIC:20230; reactive part a 6-[amino acid carboxyl end amidated-6-phosphoethanolamine-alpha-D-mannosyl-(1->2)-alpha-D-mannosyl-(1->6)-2-phosphoethanolamine-alpha-D-mannosyl-(1->4)-alpha-D-glucosaminyl]-1-(1-radyl-sn-glycero-3-phospho)-1D-myo-inositol residue (CHEBI:233420)
- octadecanoyl-CoA [stearoyl-CoA(4−)]: CHEBI:57394; formula C39H66N7O17P3S, charge -4; SMILES CCCCCCCCCCCCCCCCCC(=O)SCCNC(=O)CCNC(=O)[C@H](O)C(C)(C)COP(=O)([O-])OP(=O)([O-])OC[C@H]1O[C@@H](n2cnc3c(N)ncnc32)[C@H](O)[C@@H]1OP(=O)([O-])[O-]
Right side:
- [protein]-C-terminal carboxyl phosphoethanolamide-(1-radyl,2-octadecanoyl)-GPI(deacylinositol-H7): GENERIC:20231; reactive part a 6-[amino acid carboxyl end amidated-6-phosphoethanolamine-alpha-D-mannosyl-(1->2)-alpha-D-mannosyl-(1->6)-2-phosphoethanolamine-alpha-D-mannosyl-(1->4)-alpha-D-glucosaminyl]-1-(1-radyl,2-octadecanoyl-sn-glycero-3-phospho)-1D-myo-inositol residue (CHEBI:233421)
- CoA [coenzyme A(4−)]: CHEBI:57287; formula C21H32N7O16P3S, charge -4; SMILES CC(C)(COP(=O)([O-])OP(=O)([O-])OC[C@H]1O[C@@H](n2cnc3c(N)ncnc32)[C@H](O)[C@@H]1OP(=O)([O-])[O-])[C@@H](O)C(=O)NCCC(=O)NCCS
Reaction SMILES (left to right): *N[C@@H]([3*])C(=O)NCCOP(=O)([O-])OC[C@H]1O[C@H](O[C@@H]2[C@@H](OC[C@H]3O[C@H](O[C@H]4[C@H](O)[C@@H]([NH3+])[C@@H](O[C@@H]5[C@@H](O)[C@H](O)[C@@H](O)[C@@H](O)[C@H]5OP(=O)([O-])OC[C@@H](O)CO[1*])O[C@@H]4CO)[C@@H](OP(=O)([O-])OCC[NH3+])[C@@H](O)[C@@H]3O)O[C@H](CO)[C@@H](O)[C@@H]2O)[C@@H](O)[C@@H](O)[C@@H]1O.CCCCCCCCCCCCCCCCCC(=O)SCCNC(=O)CCNC(=O)[C@H](O)C(C)(C)COP(=O)([O-])OP(=O)([O-])OC[C@H]1O[C@@H](N2C=NC3=C2N=CN=C3N)[C@H](O)[C@@H]1OP(=O)([O-])[O-]>>*N[C@@H]([3*])C(=O)NCCOP(=O)([O-])OC[C@H]1O[C@H](O[C@@H]2[C@@H](OC[C@H]3O[C@H](O[C@H]4[C@H](O)[C@@H]([NH3+])[C@@H](O[C@@H]5[C@@H](O)[C@H](O)[C@@H](O)[C@@H](O)[C@H]5OP(=O)([O-])OC[C@H](CO[1*])OC(=O)CCCCCCCCCCCCCCCCC)O[C@@H]4CO)[C@@H](OP(=O)([O-])OCC[NH3+])[C@@H](O)[C@@H]3O)O[C@H](CO)[C@@H](O)[C@@H]2O)[C@@H](O)[C@@H](O)[C@@H]1O.CC(C)(COP(=O)([O-])OP(=O)([O-])OC[C@H]1O[C@@H](N2C=NC3=C2N=CN=C3N)[C@H](O)[C@@H]1OP(=O)([O-])[O-])[C@@H](O)C(=O)NCCC(=O)NCCS
Status: preliminary, chemically balanced.

Enzymes curated in Swiss-Prot (8 proteins, 8 organisms):
- Bos taurus (Bovine): PGAP2, Acyltransferase PGAP2 (A6H7B8; physiological direction left-to-right; by similarity)
- Cricetulus griseus (Chinese hamster) (Cricetulus barabensis griseus): Pgap2, Acyltransferase PGAP2 (Q2ABP2; physiological direction left-to-right; curator inference; PMID:17314402)
- Danio rerio (Zebrafish) (Brachydanio rerio): pgap2, Acyltransferase PGAP2 (Q5BL33; physiological direction left-to-right; by similarity)
- Homo sapiens (Human): PGAP2, Acyltransferase PGAP2 (Q9UHJ9; physiological direction left-to-right; by similarity)
- Mus musculus (Mouse): Pgap2, Acyltransferase PGAP2 (Q3TQR0; physiological direction left-to-right; by similarity)
- Rattus norvegicus (Rat): Pgap2, Acyltransferase PGAP2 (Q2ABP3; physiological direction left-to-right; by similarity)
- Xenopus laevis (African clawed frog): pgap2, Acyltransferase PGAP2 (Q5M9A7; physiological direction left-to-right; by similarity)
- Xenopus tropicalis (Western clawed frog) (Silurana tropicalis): pgap2, Acyltransferase PGAP2 (A8KBG2; physiological direction left-to-right; by similarity)

Literature: PMID:17314402, PMID:16407401

These participants make up RHEA:83851: [protein]-C-terminal carboxyl phosphoethanolamide-lysoGPI(deacylinositol-H7) + octadecanoyl-CoA = [protein]-C-terminal carboxyl phosphoethanolamide-(1-radyl,2-octadecanoyl)-GPI(deacylinositol-H7) + CoA
Comment: Indirect evidence based on complementation studies.
